FMN - Moraxellaceae
Moraxellaceae, RegPrecise 3

Biological process: Riboflavin biosynthesis
Effector: Flavin mononucleotide
Regulator family: RF00050
Regulator type: RNA regulatory element
Genomes: Acinetobacter sp. ADP1 (1 genes); Acinetobacter baumannii AB0057 (1 genes)

Regulated gene orthologs, most conserved first:
- ribB (3,4 dihydroxy-2-butanone-4-phosphate synthase): 2 of 2 genomes (ACIAD2913, AB57_0876)
